Equation: D-ribose + NADP(+) + H2O = D-ribonate + NADPH + 2 H(+)
Participants:
- D-ribose [D-ribofuranose]: CHEBI:47013; formula C5H10O5, charge 0; SMILES OC[C@H]1OC(O)[C@H](O)[C@@H]1O
- NADP(+) [NADP(3−)]: CHEBI:58349; formula C21H25N7O17P3, charge -3; SMILES NC(=O)c1ccc[n+]([C@@H]2O[C@H](COP(=O)([O-])OP(=O)([O-])OC[C@H]3O[C@@H](n4cnc5c(N)ncnc54)[C@H](OP(=O)([O-])[O-])[C@@H]3O)[C@@H](O)[C@H]2O)c1
- H2O [water]: CHEBI:15377; formula H2O, charge 0; SMILES O
- D-ribonate: CHEBI:17773; formula C5H9O6, charge -1; SMILES O=C([O-])[C@H](O)[C@H](O)[C@H](O)CO
- NADPH [NADPH(4−)]: CHEBI:57783; formula C21H26N7O17P3, charge -4; SMILES NC(=O)C1=CN([C@@H]2O[C@H](COP(=O)([O-])OP(=O)([O-])OC[C@H]3O[C@@H](n4cnc5c(N)ncnc54)[C@H](OP(=O)([O-])[O-])[C@@H]3O)[C@@H](O)[C@H]2O)C=CC1
- 2 x H(+) [hydron]: CHEBI:15378; formula H, charge 1; SMILES [H+]
Reaction SMILES (left to right): OC[C@H]1OC(O)[C@H](O)[C@@H]1O.NC(=O)C1=CC=C[N+]([C@@H]2O[C@H](COP(=O)([O-])OP(=O)([O-])OC[C@H]3O[C@@H](N4C=NC5=C4N=CN=C5N)[C@H](OP(=O)([O-])[O-])[C@@H]3O)[C@@H](O)[C@H]2O)=C1.[H]O[H]>>O=C([O-])[C@H](O)[C@H](O)[C@H](O)CO.NC(=O)C1=CN([C@@H]2O[C@H](COP(=O)([O-])OP(=O)([O-])OC[C@H]3O[C@@H](N4C=NC5=C4N=CN=C5N)[C@H](OP(=O)([O-])[O-])[C@@H]3O)[C@@H](O)[C@H]2O)C=CC1.[H+].[H+]
Status: approved, chemically balanced.

Enzymes curated in Swiss-Prot (12 proteins, 12 organisms):
- Canis lupus familiaris (Dog) (Canis familiaris): DHDH (Q9TV68; experimental; PMID:11306093)
- Macaca fuscata fuscata (Japanese macaque): DHDH (Q7JK39; experimental; PMID:11306093)
- Oryctolagus cuniculus (Rabbit): DHDH (Q9TV70; experimental; PMID:11306093)
- Sus scrofa (Pig): DHDH (Q9TV69; experimental; PMID:11306093)
- Bos taurus (Bovine): DHDH (Q148L6; by similarity)
- Danio rerio (Zebrafish) (Brachydanio rerio): dhdh (Q642M9; by similarity)
- Homo sapiens (Human): DHDH (Q9UQ10; by similarity)
- Macaca fascicularis (Crab-eating macaque) (Cynomolgus monkey): DHDH (Q9TQS6; by similarity)
- Mus musculus (Mouse): Dhdh (Q9DBB8; by similarity)
- Pongo abelii (Sumatran orangutan) (Pongo pygmaeus abelii): DHDH (Q5R5J5; by similarity)
- Xenopus laevis (African clawed frog): dhdh (Q6DKE0; by similarity)
- Xenopus tropicalis (Western clawed frog) (Silurana tropicalis): dhdh (Q6DF30; by similarity)

Literature: PMID:4381350, PMID:4393642

Enzyme classification: EC 1.1.1.115, ribose 1-dehydrogenase (NADP(+))
Gene Ontology function: GO:0050259 ribose 1-dehydrogenase (NADP+) activity
Cross-references: MetaCyc RIBOSE-1-DEHYDROGENASE-NADP%252b-RXN; KEGG R01079
Rhea entry RHEA:11676.
